Type: protein
Organism: Homo sapiens

Targets:
1. [this protein] down-regulates NfKb-p65/p50 (complex) by demethylation. PMID 20080798
2. [this protein] down-regulates RELA by demethylation at Lys221; target in NfKb-p65/p50. PMID 20080798

Regulator: RPGRIP1L
Identifier: Q68CZ1
Protein name: Protein fantom